Wnt/Beta-catenin signaling in T cell immunity and cancer immunotherapy
Wnt/β-catenin signaling in T cell immunity and cancer immunotherapy. Luca Gattinoni, et al. Clin Cancer Res. ;16(19):4695-4701. PMC3393131, F1

a) In the absence of Wnt signals, the destruction complex Adenomatous Polyposis Coli (Apc)–Axin 1–Glycogen synthase kinase-3β (Gsk-3β)–Casein Kinase 1 (Ck1) phosphorylates cytoplasmic β-catenin. β-transducin-repeat-containing protein (β-Trcp) and Wilms Tumor Suppressor protein (Wtx) complex polyubiquitinate phosphorylated β-catenin, targeting it for proteasome-mediated degradation. In the nucleus, DNA-binding proteins of the T cell factor (Tcf) and lymphoid enhancer-binding factor 1 (Lef-1) family are bound by transcriptional repressors such as the transducin-like enhancer proteins (Tle) and C-terminal Binding Protein (CtBP). Special AT-rich Binding Protein 1 (Satb1) is acetylated and predominantly functions as repressor of target genes. b) Upon Wnt binding to its Frizzled (Fzd) receptor and Lipoprotein Receptor-related Protein 5 or 6 (Lpr5/6) co-receptor, Disheveled (Dvl) is recruited to the Wnt/receptor complex to promote phosporylation of the Lrp5/6 co-receptor by Ck1 and Gsk-3β, generating a high-affinity binding site for Axin and subsequent disruption of the destruction complex. β-catenin accumulates and translocates into the nucleus where it binds to diverse DNA-binding partners to regulate gene transcription. B-cell CLL/Lymphoma 9 (Bcl9), Pygorus (Pygo), CREB Binding Protein (Cbp), E1A Binding Protein p300 (Ep300), PROP paired-like homeobox 1 (Prop1), Histone deacetylase (Hdac).

Text mining of the figure suggests these Homo sapiens genes: CTNNB1, LRP5, LRP6, APC, BCL9, SATB1, TEF, PROP1
